Organism: Limosilactobacillus reuteri subsp. reuteri (strain JCM 1112) (Lactobacillus reuteri)

Sub-pathway: isopentenyl diphosphate from 1-deoxy-D-xylulose 5-phosphate
Step 3 of 6: 4-diphosphocytidyl-2-C-methyl-D-erythritol kinase, gene ispE (LAR_0206), UniProt B2G5J0, EC 2.7.1.148
  4-CDP-2-C-methyl-D-erythritol + ATP = 4-CDP-2-C-methyl-D-erythritol 2-phosphate + ADP + H(+) [RHEA:18437]
  Function: Catalyzes the phosphorylation of the position 2 hydroxy group of 4-diphosphocytidyl-2C-methyl-D-erythritol.
  Evidence for the pathway: by sequence model

Pathway: isopentenyl diphosphate biosynthesis via DXP pathway (isoprenoid biosynthesis) in Limosilactobacillus reuteri subsp. reuteri (strain JCM 1112) (Lactobacillus reuteri).
